Organism: Mus musculus

Receptors in cell-cell communication lists:
Abl1 (Tyrosine-protein kinase ABL1): listed by Ding 2016
Ar (Androgen receptor): listed by Ding 2016
Aurkb (Aurora kinase B): listed by Ding 2016
Cdk2 (Cyclin-dependent kinase 2): listed by Ding 2016
Cdk4 (Cyclin-dependent kinase 4): listed by Ding 2016
Cdk9 (Cyclin-dependent kinase 9): listed by Ding 2016
Chek1 (Serine/threonine-protein kinase Chk1): listed by Ding 2016
Chek2 (Serine/threonine-protein kinase Chk2): listed by Ding 2016
Dnmt1 (DNA (cytosine-5)-methyltransferase 1): listed by Ding 2016
Dnmt3a (DNA (cytosine-5)-methyltransferase 3A): listed by Ding 2016
Frk (Tyrosine-protein kinase FRK): listed by Ding 2016
Hdac1 (Histone deacetylase 1): listed by Ding 2016
Hdac2 (Histone deacetylase 2): listed by Ding 2016
Kat2b (Histone acetyltransferase KAT2B): listed by Ding 2016
Kdm4a (Lysine-specific demethylase 4A): listed by Ding 2016
Kdm5a (Lysine-specific demethylase 5A): listed by Ding 2016
Mapk14 (Mitogen-activated protein kinase 14): listed by Ding 2016
Pik3r3 (Phosphatidylinositol 3-kinase regulatory subunit gamma): listed by Ding 2016
Pparg (Peroxisome proliferator-activated receptor gamma): listed by Ding 2016
Prdm2: listed by Ding 2016
Prmt2 (Protein arginine N-methyltransferase 2): listed by Ding 2016
Raf1 (RAF proto-oncogene serine/threonine-protein kinase): listed by Ding 2016
Smyd2 (N-lysine methyltransferase SMYD2): listed by Ding 2016
Suv39h1 (Histone-lysine N-methyltransferase SUV39H1): listed by Ding 2016
Taf1 (Transcription initiation factor TFIID subunit 1): listed by Ding 2016

Ligand: Rb1
Protein name: Retinoblastoma-associated protein